MNXR159969: Short O-antigen polysaccharide consisting of 15 repeat units group O:45 to lipopolysaccharide ligase

Reaction: Periplasmic lipopolysaccharide group O:45 with a short O antigen polysaccharide + undecaprenyl diphosphate = Periplasmic O antigen group O:45 polysaccharide with a short chain length (15 repeat units) + Core oligosaccharide lipid A
Not balanced or not checked.
Compounds:
- Periplasmic lipopolysaccharide group O:45 with a short O antigen polysaccharide (MNXM1092139; biggM:LPS45_ST)
- undecaprenyl diphosphate (MNXM1364680; chebi:53042), C55H92O7P2, charge 0, SMILES CC(C)=CCCC(C)=CCCC(C)=CCCC(C)=CCCC(C)=CCCC(C)=CCCC(C)=CCCC(C)=CCCC(C)=CCCC(C)=CCCC(C)=CCOP(=O)(O)OP(=O)(O)O
- Periplasmic O antigen group O:45 polysaccharide with a short chain length (15 repeat units) (MNXM1092347; biggM:OA45_ST)
- Core oligosaccharide lipid A (MNXM47647; biggM:colipa), C176H307N2O100P4, charge -7, SMILES CCCCCCCCCCCCCC(=O)OC(CCCCCCCCCCC)CC(=O)OC1C(NC(=O)CC(CCCCCCCCCCC)OC(=O)CCCCCCCCCCC)C(OCC2OC(OP(=O)([O-])O)C(NC(=O)CC(O)CCCCCCCCCCC)C(OC(=O)CC(O)CCCCCCCCCCC)C2O)OC(COC2(C(=O)[O-])CC(OC3(C(=O)[O-])CC(OC4(C(=O)[O-])CC(O)C(O)C(C(O)CO)O4)C(OC4OC(C)C(O)C(O)C4O)C(C(O)CO)O3)C(OC3OC(C(O)CO)C(OP(=O)([O-])O)C(OC4OC(C(O)COC5OC(C(O)CO)C(O)C(O)C5O)C(OP(=O)([O-])O)C(OC5OC(COC6OC(CO)C(O)C(O)C6O)C(O)C(OC6OC(CO)C(O)C(O)C6OC6OC(COC7OC(C(O)CO)C(O)C(O)C7O)C(O)C(O)C6O)C5O)C4O)C3O)C(C(O)CO)O2)C1OP(=O)([O-])O

The same reaction in each source database:
- BiGG OA45LST (Short O-antigen polysaccharide consisting of 15 repeat units group O:45 to lipopolysaccharide ligase): H+ + Undecaprenyl diphosphate + Periplasmic lipopolysaccharide group O:45 with a short O antigen polysaccharide = Core oligosaccharide lipid A + Periplasmic O antigen group O:45 polysaccharide with a short chain length (15 repeat units)
